MNXR105529: Amino Acid-Polyamine-Organocation (APC)

Reaction: L-glutamine (MNXM37) [side 1] + L-methionine (MNXM738804) [side 2] = L-glutamine (MNXM37) [side 2] + L-methionine (MNXM738804) [side 1]
Mass and charge balanced. Transport between compartments.
Compounds:
- L-glutamine (MNXM37; chebi:58359), C5H10N2O3, charge 0, SMILES NC(=O)CC[C@H]([NH3+])C(=O)[O-]
- L-methionine (MNXM738804; chebi:57844), C5H11NO2S, charge 0, SMILES CSCC[C@H]([NH3+])C(=O)[O-]
EC numbers: 2.A.3.8.1

The same reaction in each source database:
- BiGG r1573 (Amino Acid-Polyamine-Organocation (APC)): L-Glutamine [cytosol] + L-Methionine [extracellular] = L-Methionine [cytosol] + L-Glutamine [extracellular]
- VMH r1573: L-glutamine [extracellular] + L-methionine [cytosol] => L-glutamine [cytosol] + L-methionine [extracellular]
